DEFA1B (Homo sapiens): relations recorded in Comparative Toxicogenomics Database
Pathway Commons computed the links between genes from records about chemicals. Many just mean that two genes share a chemical or a treatment in the cited papers.

DEFA1B changes the state of AKT1; COL1A1; CTNNB1; GSK3B.
DEFA1B controls expression of COL1A1.
DEFA1B is affected by LY294002 [PMID 19814765]; SB 203580 [PMID 19814765]; aflatoxin B1 [PMID 27153756]; benzo[a]pyrene [PMID 27901495]; quercetin [PMID 19814765]; valproic acid [PMID 29154799].